angiotensin-converting enzyme 2
Rhea reaction RHEA:26554

Enzyme classification: EC 3.4.17.23, angiotensin-converting enzyme 2
Equation: angiotensin II + H2O = angiotensin-(1-7) + L-phenylalanine
Participants:
- angiotensin II [Ile5-angiotensin II dizwitterion]: CHEBI:58506; formula C50H71N13O12, charge 0; SMILES CC[C@H](C)[C@H](NC(=O)[C@H](Cc1ccc(O)cc1)NC(=O)[C@@H](NC(=O)[C@H](CCCNC(N)=[NH2+])NC(=O)[C@@H]([NH3+])CC(=O)[O-])C(C)C)C(=O)N[C@@H](Cc1cnc[nH]1)C(=O)N1CCC[C@H]1C(=O)N[C@@H](Cc1ccccc1)C(=O)[O-]
- H2O [water]: CHEBI:15377; formula H2O, charge 0; SMILES O
- angiotensin-(1-7) [Ile5-angiotensin II (1-7) dizwitterion]: CHEBI:58922; formula C41H62N12O11, charge 0; SMILES CC[C@H](C)[C@H](NC(=O)[C@H](Cc1ccc(O)cc1)NC(=O)[C@@H](NC(=O)[C@H](CCCNC(N)=[NH2+])NC(=O)[C@@H]([NH3+])CC(=O)[O-])C(C)C)C(=O)N[C@@H](Cc1cnc[nH]1)C(=O)N1CCC[C@H]1C(=O)[O-]
- L-phenylalanine [L-phenylalanine zwitterion]: CHEBI:58095; formula C9H11NO2, charge 0; SMILES [NH3+][C@@H](Cc1ccccc1)C(=O)[O-]
Reaction SMILES (left to right): CC[C@H](C)[C@H](NC(=O)[C@H](CC1=CC=C(O)C=C1)NC(=O)[C@@H](NC(=O)[C@H](CCCNC(N)=[NH2+])NC(=O)[C@@H]([NH3+])CC(=O)[O-])C(C)C)C(=O)N[C@@H](CC1=CN=CN1)C(=O)N1CCC[C@H]1C(=O)N[C@@H](CC1=CC=CC=C1)C(=O)[O-].[H]O[H]>>CC[C@H](C)[C@H](NC(=O)[C@H](CC1=CC=C(O)C=C1)NC(=O)[C@@H](NC(=O)[C@H](CCCNC(N)=[NH2+])NC(=O)[C@@H]([NH3+])CC(=O)[O-])C(C)C)C(=O)N[C@@H](CC1=CN=CN1)C(=O)N1CCC[C@H]1C(=O)[O-].[NH3+][C@@H](CC1=CC=CC=C1)C(=O)[O-]
Status: approved, chemically balanced.

Enzymes curated in Swiss-Prot (7 proteins, 7 organisms):
- Homo sapiens (Human): ACE2, Angiotensin-converting enzyme 2 (Q9BYF1; physiological direction left-to-right; experimental; PMID:10924499, PMID:11815627, PMID:19021774, PMID:14504186)
- Bos taurus (Bovine): ACE2, Angiotensin-converting enzyme 2 (Q58DD0; physiological direction left-to-right; by similarity)
- Felis catus (Cat) (Felis silvestris catus): ACE2, Angiotensin-converting enzyme 2 (Q56H28; physiological direction left-to-right; by similarity)
- Mus musculus (Mouse): Ace2, Angiotensin-converting enzyme 2 (Q8R0I0; physiological direction left-to-right; by similarity)
- Paguma larvata (Masked palm civet): ACE2, Angiotensin-converting enzyme 2 (Q56NL1; physiological direction left-to-right; by similarity)
- Pongo abelii (Sumatran orangutan) (Pongo pygmaeus abelii): ACE2, Angiotensin-converting enzyme 2 (Q5RFN1; physiological direction left-to-right; by similarity)
- Rattus norvegicus (Rat): Ace2, Angiotensin-converting enzyme 2 (Q5EGZ1; physiological direction left-to-right; by similarity)

Literature: PMID:11815627, PMID:14754895, PMID:17897633
